MNXR204772: reaction in the MetaNetX namespace

Reaction: FADH2 (MNXM1105762) + 3-hydroxyoctadecadienoylcoa (MNXM1560271) = FAD (MNXM1364149) + linoleoyl-CoA + H2O (WATER)
Not balanced or not checked.

The same reaction in each source database:
- VMH FAOXC182C182OHm: Water + Flavin adenine dinucleotide oxidized + linoleic coenzyme A => Flavin adenine dinucleotide reduced + 3-hydroxyoctadecadienoylcoa
